Regulation of CDH1 Gene Transcription

Organism: Homo sapiens
Source: Reactome R-HSA-9764560

Numerous transcription factors have been identified as direct positive regulators of CDH1 gene (also known as E-cadherin, epithelial cadherin, Cadherin-1, CADH1, or uvomorulin) transcription, including ARID1A (Yan et al. 2014; Baldi et al. 2022), FOXA2 (Zhang et al. 2015; Bow et al. 2020; Liu et al. 2021), FOXJ2 (Martin de Lara et al. 2008; Zhang et al. 2018), KLF4 (Yori et al. 2010; Bjerke et al. 2011; Koopmansch et al. 2013; Lee et al. 2014; Lin et al. 2018), KLF9 (Zhong et al. 2018; Bai et al. 2021), RB1 (Batsche et al. 1998; Decary et al. 2002; Arima et al. 2008), SP1 (Mauro et al. 2007; Jin and Datta 2014; Zhang et al. 2022), and TFAP2A (Faraldo et al. 1997; Batsche et al. 1998; Decary et al. 2002; Schwartz et al. 2007; Arima et al. 2008).
Downregulation of the CDH1 gene expression is one of the hallmarks of epithelial-to-mesenchymal transition, seen normally during development and wound healing, but also pathologically, during cancer progression (reviewed in Serrano-Gomez et al. 2016). Expression of many negative regulators of the CDH1 gene is controlled by TGF-beta signaling (Peinado et al. 2003; Choi et al. 2007; Vincent et al. 2009; Brandl et al. 2010; Livitsanou et al. 2018), prostaglandin E(2) signaling (Dohadwala et al. 2006), WNT signaling (Huang et al. 2008; Khan et al. 2013), and NFκB signaling (Julien et al. 2007; Brandl et al. 2010; Hung et al. 2015). Well-established direct repressors of the CDH1 gene include SNAI1 (SNAIL) (Cano et al. 2000; Batlle et al. 2000; Peinado et la. 2004; Herranz et al. 2008; Hou et al. 2010; Dong et al. 2013; Lu et al. 2014; Villarejo et al. 2014; Maturi et al. 2018), SNAI2 (SLUG) (Hajra et al. 2002; Hayashida et al, 2006; Saito et al. 2004; Saito et al, 2006; Ferrari-Amorotti et al. 2013; Villarejo et al. 2014), TWIST1 (Vesuna et al. 2008, Yang et al. 2012), TWIST2 (Yang et al. 2016, Wang et al. 2021), WT1 (Brett et al. 2013; Wu et al. 2013; Han et al. 2020), ZBTB33 (Jones et al. 2012, Jones et al. 2014), ZEB1 (Kokura et al. 2010; Mazda et al. 2011; Aghdassi et al. 2012; Hou et al. 2016; Sun et al. 2015; Yao et al. 2017; ), ZEB2 (Ghoumid et al. 2013; He et al. 2017), and ZNF217 (Cowger et al. 2007, Nunez et al. 2011, Si et al. 2019).
Several splicing isoforms of CDH1 mRNA/protein exist and inclusion of some exons of CDH1 was shown to be regulated by the SWI/SNF complex (Batsché et al. 2006).
PMID: 28135249, 33718155, 22205962, 21746878, 16707460, 25251281, 26717907, 24293287, 23453623, 24570268, 30097516, 22562246, 23298185, 16943193, 36420658, 12665527, 30898548, 26842802, 9328434, 25483064, 23873099, 34354866, 10655587, 26905733, 34727382, 29705334, 23466526, 31957176, 22974583, 29069783, 11912130, 32892698, 16341228, 18062917, 33608512, 25870236, 18321996, 25138274, 25779673, 23054398, 21908891, 23945386, 18726704, 18593909, 20871592, 17409452, 17224907, 12391156, 15467754, 20356845, 22147512, 26303947, 21081648, 16849535, 30542730, 19597490, 17130829, 21983900, 29729076, 30206221, 9632747, 10655586, 14673164, 24293408, 24297167, 23376074, 18519590, 20501852

Part of: Regulation of CDH1 Expression and Function
Contains the pathways:
- Negative Regulation of CDH1 Gene Transcription
- Positive Regulation of CDH1 Gene Transcription

Genes (sub-pathways included) (73): ARID1A, CDH1, CTBP1, CTBP2, DNTTIP1, EED, EZH2, FOXA2, FOXJ2, FOXP2, FOXQ1, H2AB1, H2AC14, H2AC18, H2AC20, H2AC4, H2AC6, H2AC7, H2AJ, H2AX, H2AZ2, H2BC1, H2BC11, H2BC12, H2BC12L, H2BC13, H2BC14, H2BC15, H2BC17, H2BC21, H2BC26, H2BC3, H2BC4, H2BC5, H2BC9, H3-3A, H3C1, H3C15, H4C1, HDAC1, HDAC2, KDM1A, KLF4, KLF9, KMT5A, MAPK1, MAPK3, MCRIP1, MPHOSPH8, PKM, RB1, RBBP4, RBBP7, SIRT1, SMARCA4, SNAI1, SNAI2, SP1, STRAP, SUZ12, TCF12, TCF3, TFAP2A, TGIF2, TLE1, TWIST1, TWIST2, WT1, ZBTB33, ZEB1, ZEB2, ZMYM2, ZNF217